Reaction: octadecanoyl-CoA (MNXM1104352) + H(+) (MNXM1) + O2 (MNXM735438) + NADPH (MNXM738702) = NADP(+) (MNXM5) + (7Z)-octadecenoyl-CoA (MNXM744519) + 2 H2O (WATER)
Mass and charge balanced.
Compounds:
- octadecanoyl-CoA (MNXM1104352; chebi:57394), C39H66N7O17P3S, charge -4, SMILES CCCCCCCCCCCCCCCCCC(=O)SCCNC(=O)CCNC(=O)[C@H](O)C(C)(C)COP(=O)([O-])OP(=O)([O-])OC[C@H]1O[C@@H](N2C=NC3=C2N=CN=C3N)[C@H](O)[C@@H]1OP(=O)([O-])[O-]
- H(+) (MNXM1; mnx:PROTON), H, charge 1, SMILES [H+]
- O2 (MNXM735438; chebi:15379), O2, charge 0, SMILES O=O
- NADPH (MNXM738702; chebi:57783), C21H26N7O17P3, charge -4, SMILES NC(=O)C1=CN([C@@H]2O[C@H](COP(=O)([O-])OP(=O)([O-])OC[C@H]3O[C@@H](N4C=NC5=C4N=CN=C5N)[C@H](OP(=O)([O-])[O-])[C@@H]3O)[C@@H](O)[C@H]2O)C=CC1
- NADP(+) (MNXM5; chebi:58349), C21H25N7O17P3, charge -3, SMILES NC(=O)C1=CC=C[N+]([C@@H]2O[C@H](COP(=O)([O-])OP(=O)([O-])OC[C@H]3O[C@@H](N4C=NC5=C4N=CN=C5N)[C@H](OP(=O)([O-])[O-])[C@@H]3O)[C@@H](O)[C@H]2O)=C1
- (7Z)-octadecenoyl-CoA (MNXM744519; chebi:152050), C39H64N7O17P3S, charge -4, SMILES CCCCCCCCCC/C=C\CCCCCC(=O)SCCNC(=O)CCNC(=O)[C@H](O)C(C)(C)COP(=O)([O-])OP(=O)([O-])OC[C@H]1O[C@@H](N2C=NC3=C2N=CN=C3N)[C@H](O)[C@@H]1OP(=O)([O-])[O-]
- H2O (WATER; mnx:WATER), H2O, charge 0, SMILES [H]O[H]

The same reaction in each source database:
- BiGG: 2 H2O H2O + Nicotinamide adenine dinucleotide phosphate + 7Z-Octadecenoyl Coenzyme A = H+ + Nicotinamide adenine dinucleotide phosphate - reduced + O2 O2 + Stearoyl-CoA (n-C18:0CoA)

Names: Stearoyl Coenzyme A 9-Desaturase

Source identifiers: BiGG HMR_2296
MetaNetX MNXR158495
